Candidate Homo sapiens genes, from OCR of the figure and alias matching: PIK3R5, PRKCH, EGR1, PRKCZ, ABL1, TGFB1, PRKCE, PRKCG, PIK3CA, PIK3R6, TGFB3, PIK3CD, PIK3R4, PRKCQ, PRKCD, MAPK3, MAP2K1, MAP2K2, PRKCI, TGFB2, PRKD3, PIK3CG, MAPK1, PIK3R3, PRKCA, PRKCB, PIK3CB

Caption: Overview of signaling partners involved in oxidative stress mediated Egr-1 signaling. Oxidative stress leads to Egr-1 activation (↑) and promotes atherosclerosis, diabetes, apoptosis and pulmonary hypertension. The MEK/ERK pathway is the main signal transduction cascade involved. Depending on the targeted cell type and in vitro or in vivo data, different elements are involved.
Paper: Disease Progression Mediated by Egr-1 Associated Signaling in Response to Oxidative Stress. Judith-Irina Pagel, et al. Int J Mol Sci. 2012;13(10):13104-13117. PMC3497314, F1
Pathway figure: Signaling partners involved in oxidative stress mediated Egr-1 signaling
